Organisms with evidence: not recorded in this copy
Source: MetaCyc

Steps:
1. S-adenosyl-L-methionine + demethylmenaquinol-4 => menaquinol-4 + S-adenosyl-L-homocysteine + H+ (EC 2.1.1.163)
   no enzyme is linked to this step in the database

The pathway described above is: menaquinol-4 biosynthesis I

Identifier: PWY-7996
Synonyms: MK-4 biosynthesis; menaquinone-4 biosynthesis
Pathway class: Menaquinol Biosynthesis
Expected taxonomic range: Cyanobacteriota; Bacillariophyta; Rhodophyta; Plasmodiidae
